# The Small Conductance Mechanosensitive Ion Channel (MscS) Family (TC 1.A.23)

Transporter Classification Database family. Class 1: Channels/Pores; subclass 1.A: α-Type Channels.

The MscS family (the SwissProt UPF0003 family) is a group of topographically diverse proteins, some of which are functionally characterized. They exhibit homology in only a restricted region. Early electrophysiological studies with E. coli suggested the presence of two distinguishable mechanosensitive ion channels, one with large conductance (MscL; TC #1.A.22) and one with small conductance (MscS; this family) (Martinac et al., 1987, 1990).

Application of a ramp of negative pressure to a patch excised from an E. coli giant spheroplast gave (1) a small conductance (MscS; ~1 nS in 400 mM salt) with a sustained open state, and (2) a large conductance (MscL; ~3 nS) with faster kinetics, activated at higher pressure. MscS was reported to exhibit a weak anionic preference and a voltage dependency, tending to open upon depolarization. Activation by membrane-intercalating amphipathic compounds suggested that the MscS channel is sensitive to mechanical perturbations in the lipid bilayer. It was suggested that MscS plays a role in fast osmoregulatory responses.

Mechanosensitive channels function as electromechanical switches with the capability to sense the physical state of lipid bilayers. The X-ray crystal structures of MscL and MscS allow identification of the types of protein motions associated with the opening and closing of these structurally unrelated channels, while providing the framework to address a mechanism of tension sensing that is defined by channel-lipid interactions (Perozo and Rees, 2003). Functional, structural and dynamic data offer fresh insights into the molecular basis of gating for these membrane proteins.

Mutations in the genes encoding the KefA (AefA) and YggB proteins of E. coli block the MscS mechanosensitive channel activity. The principal one is affected by knockouts of YggB, while the minor one is affected by knockouts of KefA. These two channels open in response to pressure changes during osmotic downshift just below those that cause cell disruption and death (Biggin and Sansom, 2003; Pivetti et al., 2003). The C-termini of the YggB heptameric channel move apart upon channel opening and may serve as the gate (Koprowski and Kubalski, 2003). A high resolution 3-D structure is available (Bass et al., 2002). Crosslinking studies indicate that a large conformational change accompanies the open to the closed configuration (Miller et al., 2003b).

Homologues of YggB are found in Gram-negative, Gram-positive and cyanobacteria, in archaea, in yeast and in plants, but not in animals (Booth and Louis, 1999). One archaeon, Haloferax volcanii, exhibits mechanosensitive channels similar in conductance and mass to YggB of E. coli, but the sequences of these channel proteins are not available (Le Dain et al., 1998). Two sequenced MscS homologues have been functionally characterized from Methanococcus jannaschii (Kloda and Martinac, 2001a,b).

MscS family homologues vary in length between 248 and 1120 amino acyl residues, but the homologous region that is shared by most of them is only 200-250 residues long, exhibiting 4-5 TMSs (Miller et al., 2003b). The topologies of these proteins differ drastically. YggB (286 aas; spP11666) exhibits 4-5 putative transmembrane α-helical spanners (TMSs); KefA (AefA) (1120 aas; spP77338) exhibits 11 TMSs; YjeP of E. coli (1107 aas; spP39285) exhibits 11 TMSs; YbiO of E. coli (741 aas; spP75783) exhibits 10 TMSs; and YbdG of E. coli (415 aas; spP39455) exhibits 5 TMSs. Moreover, of the M. jannaschii homologues, MJ0170 (350 aas; spQ57634) exhibits 4-5 TMSs; MJ0700 (324 aas; spQ58111) exhibits 4 TMSs; and MJ1143 (361 aas; spQ58543) exhibits 5-6 TMSs. This topological variability is an unusual characteristic of a family of homologous transport proteins, and its functional significance cannot be evaluated at this time. It is possible that transport mechanisms will vary in accordance with topology. On the other hand, only 2 TMSs, common to all of these proteins may comprise the channel (Booth and Louis, 1999).

The E. coli and Synechocystis genomes include five recognized paralogues of the MscS family while the Bacillus subtilis and Methanococcus jannaschii genomes include three paralogues. KefA is multidomain and may be multifunctional. It has a large (470 amino acyl residues) N-terminal extracytoplasmic domain that may interact with the peptidoglycan cell wall, a central hydrophobic region including the 11 TMSs (residues 480-940), and a C-terminal cytoplasmic domain (residues 941-1120). Only the last four TMSs and the C-terminal hydrophilic domain are homologous to the much shorter YggA protein. One of the Synechocystis homologues (slr1575) possesses a C-terminal domain homologous to cyclic AMP-dependent protein kinaseA regulatory subunits (Ochoa de Alde and Houmard, 2000). It may therefore be a cyclic nucleotide-regulated channel.

A homologue of MscS channels in Erwinia chrysanthemi, BspA, is encoded within an operon that includes the psd gene encoding phosphatidyl serine decarboxylase. In high salts medium, glycine betaine initially is taken up normally in a bspA mutant, but uptake is followed by reduced glucose uptake and release of glycine betaine without loss of viability. It was suggested that BspA is not a channel but instead senses the intracellular glycine betaine and the extracellular salt concentrations, and thus serves as a receptor for osmoadaptation (Touzé et al., 2001).

In bacterial and animal systems, mechanosensitive (MS) ion channels are thought to mediate the perception of pressure, touch, and sound. Ten MscS-Like (MSL) proteins are encoded within the genome of Arabidopsis thaliana. MSL2 and MSL3, along with MSC1, a MscS family member from green algae, are implicated in the control of organelle morphology. Haswell et al. (2008) characterized MSL9 and MSL10, two MSL proteins found in the plasma membrane of root cells. MSL9 and MSL10, along with three other members of the MSL family, are required for MS channel activities detected in protoplasts derived from root cells.

The Escherichia coli mechanosensitive channel, MscS, opens to allow rapid ion efflux, relieving the turgor pressure that would otherwise destroy the cell. Wang et al. (2008) described a 3.45 angstrom-resolution structure in an open conformation. MscS has a pore diameter of ~13 angstroms created by substantial rotational rearrangement of the three transmembrane helices. The structure suggests a molecular mechanism that underlies MscS gating and its decay of conductivity during prolonged activation (Wang et al., 2008). The levels of both MscL and MscS channels in Bacillus subtilis are high during exponential phase growth, very low in stationary phase and non-detectable in spores (Wahome et al., 2009).

The generalized transport reaction proposed for MscS channels is:

osmolytes (in) and ions (in) osmolytes (out) and ions (out).